Class: G protein-coupled receptor

Ligands:
Endogenous: LPA (agonist; pEC50 6.7-8.2; human; PMID 10727522, 15177455)
Endogenous: LPA (agonist, full agonist; pEC50 8.0-8.2; mouse; PMID 18781939, 9525886)
Endogenous: farnesyl diphosphate (agonist; pIC50 5.7; human; PMID 19366702)
Endogenous: farnesyl monophosphate (antagonist; pIC50 6.8; PMID 19366702)
2-oleoyl-LPA (agonist; pEC50 8.0; human; PMID 10922489)
CpX (agonist; pEC50 6.9; human; PMID 32409422)
CpX (agonist; pKi 7.1; human; PMID 32409422)
CpY (agonist; pKi 8.7; human; PMID 32409422)
CpY (agonist; pEC50 7.5; human; PMID 32409422)
GRI977143 (agonist, selective; pEC50 4.5; human; PMID 22968304)
NAEPA (agonist, full agonist; pEC50 7.5; mouse; PMID 18781939)
Radioprotectin-1 (agonist; pEC50 7.6; mouse; PMID 30063964)
Radioprotectin-1 (agonist; pEC50 11.3; human; PMID 30063964)
decyl dihydrogen phosphate (agonist, full agonist, selective; pEC50 5.4; human; PMID 12695531)
dodecyl-thiophosphate (agonist, partial agonist; pEC50 6.0; mouse; PMID 16033271)
dodecylphosphate (agonist, full agonist, selective; pEC50 6.2; human; PMID 12695531)
oleoyl-thiophosphate (agonist, partial agonist; pEC50 6.6; mouse; PMID 16033271)
AM966 (antagonist; pIC50 5.8; human; PMID 20649573)
AM966 (antagonist; pIC50 4.6; mouse; PMID 20649573)
AMG-35 (antagonist; pIC50 7.8; human; PMID 18178086)
BrP-LPA (antagonist; pKi 6.6; mouse; PMID 19509223)
BrP-LPA (antagonist; pIC50 6.3; mouse; PMID 19509223)
H2L5186303 (antagonist, selective; pIC50 8.1; human; PMID 18467108, 19800804)
Ki16425 (antagonist; pKi 5.2; human; PMID 14500756)
UCM-14216 (antagonist, selective; pIC50 5.7; human; PMID 35948083)
UCM-14216 (antagonist, selective; pKd 8.9; human; PMID 35948083)
compound 15 [PMID: 18178086] (antagonist; pIC50 7.8; mouse; PMID 18178086)

Target: LPA2 receptor
Family: Lysophospholipid (LPA) receptors
Genes: human LPAR2; mouse Lpar2; rat Lpar2